unm_ty118a (ZFIN:ZDB-GENE-070117-488)
GO-CAM causal activity model. Organism: Danio rerio.

Annotated activities:
- ZDB-GENE-070117-488 acts causally upstream of or within cartilage development [mutant phenotype: PMID 9007254]